ADP-6''-amino-6''-deoxy-D-glycero-alpha-D-galacto-heptose (cpd47032) in ModelSEED biochemistry

formula C17H27N6O15P2, charge -1, mass 617.379; SMILES Nc1ncnc2c1ncn2[C@@H]1O[C@H](COP(=O)([O-])OP(=O)([O-])O[C@H]2O[C@H]([C@H]([NH3+])CO)[C@H](O)[C@H](O)[C@H]2O)[C@@H](O)[C@H]1O; InChIKey UCNPILQNBBVHBD-VBSXVZLESA-M

Synonyms: ADP-destomic aldehyde

MetaCyc CPD-25585

Formed in:
- L-Glutamate + ADP-6''-oxo-D-glycero-alpha-D-galacto-heptose <=> 2-Oxoglutarate + ADP-6''-amino-6''-deoxy-D-glycero-alpha-D-galacto-heptose (rxn58488)
Consumed in:
- ADP-6''-amino-6''-deoxy-D-glycero-alpha-D-galacto-heptose + 3-N-methylgalacamine <=> ADP + H+ + 2'-epi-hygromycin C (rxn57238)
- ADP-6''-amino-6''-deoxy-D-glycero-alpha-D-galacto-heptose + 3-N-methyltalamine <=> ADP + H+ + hygromycin C (rxn59373)